# Normal testis
Organism: Homo sapiens
Source: UniProt tissue, tissue

Members (7):
- C16orf82, DCAF12, FER, GOLT1B, INTS13, PAGE1, PDRG1